1,2-dioctanoyl-sn-glycero-3-phospho-(1D-myo-inositol-3,5-bisphosphate)(5-)
Type: small molecule
Organism: Homo sapiens
Identifier: CHEBI:85342

Curated causal relations that act on it:
PAS complex (complex: VAC14, FIG4, PIKFYVE) up-regulates the quantity of 1,2-dioctanoyl-sn-glycero-3-phospho-(1D-myo-inositol-3,5-bisphosphate)(5-) (small molecule) by chemical modification.
  Evidence (PMID 17556371; in vitro): Here we have identified and characterized Sac3, a Sac domain phosphatase, as the Fig4 mammalian counterpart. Endogenous Sac3, a widespread 97-kDa protein, formed a stable ternary complex with ArPIKfyve and PIKfyve. Sac3 assembles with PIKfyve and ArPIKfyve in a stable ternary complex and controls PtdIns(3,5)P2 levels. we demonstrate a central function for each component of the core protein machinery for PtdIns(3,5)P2 synthesis and turnover in the formation/detachment (or maturation) of transport vesicle intermediates from early endosomes.

FIG4 (Polyphosphoinositide phosphatase) down-regulates the quantity of 1,2-dioctanoyl-sn-glycero-3-phospho-(1D-myo-inositol-3,5-bisphosphate)(5-) (small molecule) by chemical modification.
  Evidence (PMID 23165282; in vitro): Fig4/Sac3 can decrease PI(3,5)P2 levels via its phosphatase function and also promote PI3,5P2 synthesis by acting as a secondary scaffold for the Fab1/Vac14 interaction. However, the later function appears dominant.